Pathway figure: Molecular inhibition of RAS signalling to target ageing and age-related health
Paper: Molecular inhibition of RAS signalling to target ageing and age-related health. Mihails Laskovs, et al. Dis Model Mech. 2022 Oct 1;15(10):dmm049627. PMC9510030, F1
Text mining of the figure suggests these Homo sapiens genes: GRB2, IRS1, MDM2

Caption: Integration of RAS/MAPK signalling with the insulin/IGF signalling pathway. The RAS/MAPK signalling pathway is intricately connected to the insulin/IGF signalling pathway. Upon ligand binding, the activated insulin receptor recruits IRS proteins to the intracellular receptor tail. These then assemble other adaptor proteins, including GRB2, to the activated insulin receptor complex. GRB2 then binds to and localises the RAS-GEF, SOS and, by association, activated RAS. Active GTP-bound RAS then binds to and activates its effector molecules, including RAF, initiating a phosphorylation cascade via MEK and ERK. As a key downstream effector of RAS/MAPK signalling, activated ERK phosphorylates multiple cytoplasmic and cytoskeletal proteins, including the energy-sensing AMPK. ERK can also translocate to the nucleus, where it phosphorylates and activates several transcription factors, including members of the ETS transcription factor family. In parallel, activation of PI3K leads to the phosphorylation and activation of AKT, which can translocate to the nucleus to phosphorylate FOXO. This phosphorylation results in the nuclear exclusion of FOXO, thereby preventing FOXO target gene expression. Cross-regulation of the two pathways occurs at multiple nodes: activated RAS can bind to and activate PI3K and activated ERK phosphorylates FOXO, leading to FOXO degradation via the ubiquitin proteosome system. AMPK, adenosine monophosphate-activated protein kinase; ERK, extracellular signal-regulated kinase; ETS, E-twenty-six; FOXO, Forkhead box class O; GEF, guanine nucleotide exchange factor; GRB2, growth factor receptor-bound protein 2; GTP, guanosine triphosphate; IGF, insulin-like growth factor; IRS, insulin receptor substrate; MAPK, mitogen-activated protein kinase; MDM2, mouse double minute 2 homologue; MEK, mitogen-activated protein kinase kinase; P, phosphorylation; PI3K, phosphoinositide-3 kinase; SOS, son of sevenless; ub, ubiquitin.
